Primosomal protein N' (priA, b3935, UniProt P17888)

Organism: Escherichia coli K-12 MG1655
EC: 5.6.2.4
General function: response to gamma radiation
Specific function: Involved in the restart of stalled replication forks. Recognizes and binds the arrested nascent DNA chain at stalled replication forks. It can open the DNA duplex, via its helicase activity, and promote assembly of the primosome and loading of the major replicative helicase DnaB onto DNA. Is also involved in initiation of normal DNA replication in various plasmids and phages. Binds to branched DNA structures that resemble D-loops or to the primosome assembly site (PAS). Binds to DNA in two distinct modes, either dependent on or independent of the 3' terminus recognition.

Gene Ontology
Function: ATP binding; ATP-dependent 3'-5' DNA helicase activity; DNA binding; DNA recombination; DNA replication; DNA replication initiation; DNA replication, synthesis of RNA primer; DNA unwinding involved in DNA replication; DNA-dependent DNA replication; double-strand break repair; helicase activity; plasmid maintenance; primosome complex; response to antibiotic; response to gamma radiation; zinc ion binding